Mthfd1l (MGI:MGI:1924836)
GO-CAM causal activity model. Organism: Mus musculus.

Annotated activities:
- Mthfd1l has formate-tetrahydrofolate ligase activity [PMID 12937168]
- Mthfd1l acts causally upstream of or within tetrahydrofolate interconversion [PMID 12937168]
Other statements:
- Mthfd1l (located in mitochondrion) [PMID 12937168]